Data on one enzyme class from the literature (BRENDA)
Reaction: propanoyl-CoA + phosphate = CoA + propanoyl phosphate

Liu, Y.; Leal, N.A.; Sampson, E.M.; Johnson, C.L.; Havemann, G.D.; Bobik, T.A. PduL is an evolutionarily distinct phosphotransacylase involved in B12-dependent 1,2-propanediol degradation by Salmonella enterica serovar typhimurium LT2 (2007), J. Bacteriol., 189, 1589-1596.
Organisms: Salmonella enterica, Salmonella enterica subsp. enterica serovar Typhimurium
Natural substrates and products: propanoyl-CoA + phosphate <=> CoA + propanoyl phosphate [Salmonella enterica]
Substrates and products: acetyl-CoA + phosphate <=> CoA + acetyl phosphate [Salmonella enterica]; CoA + acetyl phosphate <=> acetyl-CoA + phosphate (PduL-His8 is 3.8fold more active with propionyl phosphate than with acetyl phosphate) [Salmonella enterica]; CoA + propanoyl phosphate <=> propanoyl-CoA + phosphate (PduL-His8 is 3.8fold more active with propionyl phosphate than with acetyl phosphate) [Salmonella enterica]
KM: 0.61 mM for propanoyl phosphate (reverse reaction, pH and temperature not specified in the publication) [Salmonella enterica]; 0.97 mM for acetyl phosphate (reverse reaction, pH and temperature not specified in the publication) [Salmonella enterica]
kcat: 5.4 s-1 for acetyl phosphate (reverse reaction, pH and temperature not specified in the publication) [Salmonella enterica]; 20.7 s-1 for propanoyl phosphate (reverse reaction, pH and temperature not specified in the publication) [Salmonella enterica]
kcat/KM: 5.6 mM-1 s-1 for acetyl phosphate (reverse reaction, pH and temperature not specified in the publication) [Salmonella enterica]; 33.9 mM-1 s-1 for propanoyl phosphate (reverse reaction, pH and temperature not specified in the publication) [Salmonella enterica]
Specific activity: 8.9 µmol/min/mg (wild-type strain, pH and temperature not specified in the publication) [Salmonella enterica]; 50 µmol/min/mg (recombinant His8-tagged PduL in soluble fraction of the expressing Escherichia coli strain BE554, pH and temperature not specified in the publication) [Salmonella enterica]
Function: evolution (PduL homologues are distributed among at least 49 bacterial species but are absent from the Archaea and Eukarya. Sequence analyses show that PduL is unrelated in amino acid sequence to known phosphotransacylase, PTAC, enzymes) [Salmonella enterica]; malfunction (pduL mutants are unable to ferment 1,2-propanediol and are also impaired for aerobic growth on this compound, overview. Ectopic expression of pduL corrects the growth defects of a pta mutant, the pta gene encodes another PTAC enzyme) [Salmonella enterica]; metabolism (PduL is required in the 1,2-propandiol degradation pathway, overview) [Salmonella enterica]; physiological function (PduL is a phosphotransacylase, PTAC, required for 1,2-propanediol degradation) [Salmonella enterica]
Subunits: x * 27000, recombinant His8-tagged PduL, SDS-PAGE [Salmonella enterica]
Molecular weight: 27000 Da (x * 27000, recombinant His8-tagged PduL, SDS-PAGE) [Salmonella enterica]
Cloning: gene pduL, DNA and amino acid sequence determination and analysis, sequence comparison, expression as His8-tagged protein in Escherichia coli strain BE554 mostly in inclusion bodies [Salmonella enterica]
Purification: recombinant His8-tagged PduL from Escherichia coli strain BE554 soluble fraction by nickel affinity chromatographhy [Salmonella enterica]

Iwasaki, Y.; Kita, A.; Yoshida, K.; Tajima, T.; Yano, S.; Shou, T.; Saito, M.; Kato, J.; Murakami, K.; Nakashimada, Y. Homolactic acid fermentation by the genetically engineered thermophilic homoacetogen Moorella thermoacetica ATCC 39073 (2017), Appl. Environ. Microbiol., 83, e00247-17 .
Organisms: Moorella thermoacetica
Function: malfunction (both pduL genes (pduL1 and pduL2) are associated with acetate formation via acetyl-coenzyme A (acetyl-CoA). Their disruption enables a shift in the homoacetic pathway to the genetically synthesized homolactic pathway via pyruvate); metabolism (both pduL genes (pduL1 and pduL2) are associated with acetate formation via acetyl-coenzyme A (acetyl-CoA). Their disruption enables a shift in the homoacetic pathway to the genetically synthesized homolactic pathway via pyruvate)

Breitkopf, R.; Uhlig, R.; Drenckhan, T.; Fischer, R.J. Two propanediol utilization-like proteins of Moorella thermoacetica with phosphotransacetylase activity (2016), Extremophiles, 20, 653-661 .
Organisms: Moorella thermoacetica
Substrates and products: acetyl-CoA + phosphate <=> CoA + acetyl phosphate; acetyl-CoA + phosphate => CoA + acetyl phosphate (no activity with acetyl phosphate in the reverse direction); acetyl-CoA + phosphate => CoA + acetyl phosphate (reaction of EC 2.3.1.8); acetyl-CoA + phosphate <=> CoA + acetyl phosphate (reaction of EC 2.3.1.8); butanoyl-CoA + phosphate -> CoA + butanoyl phosphate (reaction of EC 2.3.1.19); butyryl-CoA + phosphate <=> CoA + butyryl phosphate; CoA + acetyl phosphate <=> acetyl-CoA + phosphate; CoA + butyryl phosphate <=> butyryl-CoA + phosphate; CoA + propanoyl phosphate <=> propanoyl-CoA + phosphate; no activity with butyryl phosphate; no substrates: butanoyl-CoA, acetyl phosphate; propanoyl-CoA + phosphate <=> CoA + propanoyl phosphate; propionyl-CoA + phosphate -> CoA + propionyl phosphate
Metals and ions: Mn2+ (0.0003 mM, 29% inhibition); Mn2+ (0.0003 mM, 84% inhibition)
Inhibitors (-): Mn2+ (0.1 microM, 82% residual activity; 0.2 microM, 40% residual activity)
KM: 0.02 mM for butyryl-CoA (pH 7.6, 55°C); 0.02 mM for butanoyl-CoA (pH 7.6, 55°C); 0.04 mM for acetyl-CoA (pH 7.6, 55°C); 0.04 mM for propionyl-CoA (pH 7.6, 55°C); 0.04 mM for propanoyl-CoA (pH 7.6, 55°C); 0.12 mM for propionyl-CoA (pH 7.6, 55°C); 0.12 mM for propanoyl-CoA (pH 7.6, 55°C); 0.4 mM for acetyl phosphate (pH 7.4, 55°C); 0.49 mM for acetyl-CoA (pH 7.6, 55°C)
kcat: 0.12 s-1 for butyryl-CoA (pH 7.6, 55°C); 0.12 s-1 for butanoyl-CoA (pH 7.6, 55°C); 0.2 s-1 for acetyl-CoA (pH 7.6, 55°C); 0.21 s-1 for propionyl-CoA (pH 7.6, 55°C); 0.21 s-1 for propanoyl-CoA (pH 7.6, 55°C); 1.14 s-1 for propionyl-CoA (pH 7.6, 55°C); 1.14 s-1 for propanoyl-CoA (pH 7.6, 55°C); 2.65 s-1 for acetyl phosphate (pH 7.4, 55°C); 5.18 s-1 for acetyl-CoA (pH 7.6, 55°C)
kcat/KM: 0.67 mM-1 s-1 for acetyl-CoA (pH 7.6, 55°C); 4.69 mM-1 s-1 for acetyl-CoA (pH 7.6, 55°C); 5.03 mM-1 s-1 for propionyl-CoA (pH 7.6, 55°C); 5.03 mM-1 s-1 for propanoyl-CoA (pH 7.6, 55°C); 6.56 mM-1 s-1 for acetyl phosphate (pH 7.4, 55°C); 6.68 mM-1 s-1 for butyryl-CoA (pH 7.6, 55°C); 6.68 mM-1 s-1 for butanoyl-CoA (pH 7.6, 55°C); 9.26 mM-1 s-1 for propionyl-CoA (pH 7.6, 55°C); 9.26 mM-1 s-1 for propanoyl-CoA (pH 7.6, 55°C); 10.67 mM-1 s-1 for acetyl-CoA (pH 7.6, 55°C)
Subunits: homotetramer (4 * 23000, SDS-PAGE); tetramer (4 * 23000, SDS-PAGE)
Molecular weight: 23000 Da (SDS-PAGE); 90000 Da (gel filtration)
pH optimum: 7.6
Temperature optimum: 65 °C
Cloning: expression in Escherichia coli

Erbilgin, O.; Sutter, M.; Kerfeld, C.A. The structural basis of coenzyme A recycling in a bacterial organelle (2016), PLoS Biol., 14, e1002399 .
Organisms: Rhodopseudomonas palustris, Rhodopseudomonas palustris BisB18, Salmonella enterica subsp. enterica serovar Typhimurium
Substrates and products: propanoyl-CoA + phosphate -> CoA + propanoyl phosphate [Rhodopseudomonas palustris, Salmonella enterica subsp. enterica serovar Typhimurium, Rhodopseudomonas palustris BisB18]
Function: evolution (the phosphotransacylase (PTAC) predominantly associated with metabolosomes (PduL) has no sequence homology to the PTAC ubiquitous among fermentative bacteria (Pta). PduL and Pta exemplify functional, but not structural, convergent evolution) [Rhodopseudomonas palustris, Salmonella enterica subsp. enterica serovar Typhimurium]; metabolism (the fact that PduL is confined almost exclusively to metabolosomes can be used to develop an inhibitor that blocks only PduL and not Pta as a way to selectively disrupt bacterial microcompartments(BMC)-based metabolism, while not affecting most commensal organisms that require phosphotransacylase (PTAC) activity) [Rhodopseudomonas palustris, Salmonella enterica subsp. enterica serovar Typhimurium]
Crystal structure: crystals are obtained from sitting drop experiments at 22°C. High-resolution PduL crystal structures with bound substrates. The PduL fold is unrelated to that of Pta. It contains a dimetal active site involved in a catalytic mechanism distinct from that of the housekeeping phosphotransacylase (PTAC) [Rhodopseudomonas palustris]
Cloning: expression in Escherichia coli BL21(DE3) [Rhodopseudomonas palustris, Salmonella enterica subsp. enterica serovar Typhimurium]

Enzyme: EC 2.3.1.222: phosphate propanoyltransferase.
Class: Transferases > Acyltransferases > Transferring groups other than aminoacyl groups
Synonyms: PduL, phosphotransacylase, PTAC
BRENDA pathways: acetate fermentation; butanoate fermentation; ornithine metabolism; propanol degradation; purine metabolism; threonine metabolism
KEGG pathways: Butanoate metabolism; Methane metabolism; Microbial metabolism in diverse environments; Propanoate metabolism; Pyruvate metabolism; Taurine and hypotaurine metabolism
MetaCyc pathways: (S)-lactate fermentation to propanoate, acetate and hydrogen; (S)-propane-1,2-diol degradation; L-lysine fermentation to acetate and butanoate; L-threonine degradation I; acetate and ATP formation from acetyl-CoA I; acetylene degradation (anaerobic); ethanolamine utilization; gallate degradation III (anaerobic); heterolactic fermentation; lactate fermentation to acetate, CO2 and hydrogen (Desulfovibrionales); methanogenesis from acetate; mixed acid fermentation; purine nucleobases degradation II (anaerobic); pyruvate fermentation to acetate II; pyruvate fermentation to acetate IV; pyruvate fermentation to butanoate; sulfoacetaldehyde degradation I; sulfolactate degradation II; superpathway of fermentation (Chlamydomonas reinhardtii)
Liu 2007, Protein: serovar typhimurium LT2, diverse strains, overview, gene pduL [Salmonella enterica]
Liu 2007, Names used: PduL [Salmonella enterica subsp. enterica serovar Typhimurium, Salmonella enterica]; phosphotransacylase [Salmonella enterica]; PTAC [Salmonella enterica]
Iwasaki 2017, Protein: Q2RJ94, Q2RK58
Iwasaki 2017, Names used: pduL1; pduL2
Breitkopf 2016, Protein: Q2RJ94, Q2RK58 (Q2RJ94: isoform Pdul1; Q2RK58: isoform Pdul2)
Breitkopf 2016, Names used: Moth_0864; Moth_1181; pduL1; pduL2
Erbilgin 2016, Protein: pduL (Q21A54) [Rhodopseudomonas palustris, Rhodopseudomonas palustris BisB18]; pduL (Q9XDN5) [Salmonella enterica subsp. enterica serovar Typhimurium]
Erbilgin 2016, Names used: PduL [Rhodopseudomonas palustris, Salmonella enterica subsp. enterica serovar Typhimurium]